MIBiG BGC0000200: arixanthomycin A, arixanthomycin B, arixanthomycin C

Organism: uncultured bacterium (NCBI taxon 77133)
Biosynthetic class: PKS, Type II; saccharide, hybrid/tailoring
Locus: KF931341.1. Evidence linking the locus to the compound: Heterologous expression
Annotation: completeness complete, quality questionable.

Compounds
arixanthomycin A: C37H37NO14, 719.2214 Da; SMILES O=C(C1=CC=CC(O[C@H]2[C@H](OC)[C@@H](OC)[C@H](OC)[C@@H](C)O2)=C1O3)C4=C3C(O)=C(CCC5=C6C(O)=C7C(C[C@@](C)(OC[C@]8([H])C(O)=O)N8C7=O)=C5)C6=C4O; bioactivity: antibacterial, cytotoxic
arixanthomycin B: C29H23NO9, 529.1373 Da; SMILES O=C(C1=CC=CC(O)=C1O2)C3=C2C(C)=C(CCC4=C5C(O)=C6C(C[C@@](C)(OC[C@]7([H])C(O)=O)N7C6=O)=C4)C5=C3O; bioactivity: antibacterial, cytotoxic
arixanthomycin C: C28H21NO9, 515.1216 Da; SMILES O=C(C1=CC=CC(O)=C1O2)C3=C2C([H])=C(CCC4=C5C(O)=C6C(C[C@@](C)(OC[C@]7([H])C(O)=O)N7C6=O)=C4)C5=C3O; bioactivity: antibacterial, cytotoxic

Genes, in cluster order
arx1 (AHX24686.1; 352 aa, - strand): NAD-dependent epimerase/dehydratase. role: tailoring; domain order NAD_binding_4
arx2 (AHX24687.1; 244 aa, - strand): hypothetical protein. predicted role: biosynthetic, additional
arx3 (AHX24688.1; 388 aa, - strand): glycosyltransferase. role: tailoring; domains MGT
arx4 (AHX24689.1; 226 aa, + strand): short-chain dehydrogenase/reductase SDR. role: precursor biosynthesis; domain order PKS_KR
arx5 (AHX24690.1; 616 aa, + strand): amidotransferase. role: tailoring; domains GATase_7, Asn_synthase
arx6 (AHX24691.1; 354 aa, + strand): O-methyltransferase. role: tailoring
arx7 (AHX24692.1; 275 aa, - strand): ABC transporter. role: transport
arx8 (AHX24693.1; 318 aa, - strand): ABC transporter ATP-binding protein. role: transport
arx9 (AHX24694.1; 392 aa, - strand): glycosyltransferase. role: tailoring; domains MGT
arx10 (AHX24695.1; 528 aa, - strand): FAD-binding monooxygenase. role: tailoring
arx11 (AHX24696.1; 270 aa, - strand): hypothetical protein
arx12 (AHX24697.1; 344 aa, - strand): O-methyltransferase. role: tailoring
arx13 (AHX24698.1; 295 aa, + strand): dehydrogenase. role: tailoring; domains 2-Hacid_dh_C
arx14 (AHX24699.1; 111 aa, + strand): cyclase. role: scaffold biosynthesis
arx15 (AHX24700.1; 143 aa, + strand): cyclase. role: scaffold biosynthesis; domains MannoseP_isomer
arx16 (AHX24701.1; 422 aa, + strand): beta-ketoacyl synthase alpha. role: scaffold biosynthesis; domain order PKS_KS(Iterative-KS)
arx17 (AHX24702.1; 412 aa, + strand): beta-ketoacyl synthase beta. role: scaffold biosynthesis; domain order PKS_KS(Iterative-KS)
arx18 (AHX24703.1; 87 aa, + strand): acyl carrier protein. role: scaffold biosynthesis; domain order ACP
arx19 (AHX24704.1; 153 aa, + strand): cyclase. role: scaffold biosynthesis; domain order Polyketide_cyc
arx20 (AHX24705.1; 152 aa, + strand): monooxygenase. role: tailoring
arx21 (AHX24706.1; 252 aa, + strand): 3-oxoacyl-ACP reductase. role: tailoring; domain order PKS_KR
arx22 (AHX24707.1; 117 aa, + strand): monooxygenase. role: tailoring
arx23 (AHX24708.1; 103 aa, + strand): monooxygenase. role: tailoring
arx24 (AHX24709.1; 267 aa, + strand): NDP-4-ketoreductase. role: tailoring; domains RmlD_sub_bind
arx25 (AHX24710.1; 151 aa, - strand): hypothetical protein
arx26 (AHX24711.1; 126 aa, - strand): hypothetical protein
arx27 (AHX24712.1; 245 aa, - strand): 3-oxoacyl-ACP reductase. role: tailoring; domain order PKS_KR
arx28 (AHX24713.1; 496 aa, - strand): putative peptide transporter. role: transport
arx29 (AHX24714.1; 126 aa, - strand): CurD-like protein
arx30 (AHX24715.1; 528 aa, - strand): FAD-binding monooxygenase. role: tailoring
arx31 (AHX24716.1; 227 aa, - strand): LuxR family transcriptional regulator. role: regulation
arx32 (AHX24717.1; 393 aa, - strand): two-component system histidine kinase. role: regulation
arx33 (AHX24718.1; 278 aa, + strand): F420-dependent reductase. predicted role: biosynthetic, additional
arx34 (AHX24719.1; 343 aa, + strand): putative methyltransferase. predicted role: biosynthetic, additional
arx35 (AHX24720.1; 175 aa, + strand): biotin carboxyl carrier protein

References: PMID 24730509